hsa-miR-504-3p
Mus musculus, miRTarBase

Content: experimentally tested microRNA to target interactions; genes are those of the organism named

Weak evidence from HITS-CLIP聽, PMID 24038734 (5):
Mapk8ip2, Ang, Entpd4, Osbpl10, Fbxo6
